A KEGG ortholog group

[Reactions catalysed]
  2-Carboxy-2,5-dihydro-5-oxofuran-2-acetate <=> 2-Oxo-2,3-dihydrofuran-5-acetate + CO2 (R03470)

[Pathways]
  Benzoate degradation (map00362)
  Metabolic pathways (map01100)
  Microbial metabolism in diverse environments (map01120)
  Degradation of aromatic compounds (map01220)

[Functional classification]
  Enzymes > 4. Lyases > 4.1  Carbon-carbon lyases > 4.1.1  Carboxy-lyases > 4.1.1.44  this ortholog

The ortholog described above: 4-carboxymuconolactone decarboxylase
KEGG ortholog K01607
Symbol: pcaC
EC: 4.1.1.44

[Genes in model organisms]
  Mycobacterium tuberculosis H37Rv: Rv0771
  Pseudomonas aeruginosa PAO1: pcaC, PA4486

[Cross-references]
  COG: COG0599
  GO: 0047575

[References]
  Kowalchuk GA et al. Contrasting patterns of evolutionary divergence within the Acinetobacter calcoaceticus pca operon. Gene 146:23-30 (1994) PMID:8063101
